Caption: The glycine cleavage system and recycling of tetrhydrofolate (THF) and N5,N10-methylenetetrahydrofolate (MTHF). When the glycine cleavage system genes are overexpressed the cell breaks down glycine to produce NADH (also generating MTHF). The MTHF can be recycled back to THF in the conversion of glycine to serine. Additionally, alternative pathways that generate NADPH (along with consuming ATP) can also help restore THF. Arrows connecting THF and MTHF represent multiple enzymatic steps in a metabolic pathway.
Paper: Functional Genomics Analysis of Free Fatty Acid Production under Continuous Phosphate Limiting Conditions. J. Tyler Youngquist, et al. J Ind Microbiol Biotechnol. ;44(4-5):759-772. PMC5391317, Figure 2
Pathway figure: The glycine cleavage system and recycling of tetrhydrofolate (THF) and N5,N10-methylenetetrahydrofolate (MTHF)
